Pathway figure: Proposed model of AKAP13 and PR-B signaling in fibroids
Paper: A-Kinase Anchoring Protein 13 (AKAP13) Augments Progesterone Signaling in Uterine Fibroid Cells. Sinnie Sin Man Ng, et al. J Clin Endocrinol Metab. 2019 Mar;104(3):970-980. PMC6365770, Figure 6

Caption: Proposed model of AKAP13 and PR-B signaling in fibroids. Our working model suggests that AKAP13 augments ligand-dependent activity of PR-B through ERK, possibly through close interaction of PR-B with AKAP13. Because AKAP13 is an essential regulator of the transcription factor YAP in mechanotransduction, it may potentially regulate PR activity through crosstalk with the Hippo pathway. Red = actin filament; blue box = integrin complex. VEGF, vascular endothelial growth factor. AKAP13 activates Rho (+) and is capable of augmenting ligand-dependent PR activity (+). PR then may affect gene transcription. The involvement of AKAP13 in both processes suggests integration of mechanical and progesterone signaling. Arrows suggest possible relationships of the factors in the pathway.
